A drug

Efficacy:
* Pharmaceutic aid (suspending, viscosity-increasing)

This drug is Hymetellose (INN/NF).
KEGG drug D08929
Also called: Methylhydroxyethylcellulose

Cross-references:
* CAS: 9032-42-2
* PubChem: 96025612
* NIKKAJI: J257.401B
